Ccdc88a: innate immunity interactions
Curated in InnateDB. Organism: Mus musculus.

Ccdc88a interacts with Akt1 (physical association). two hybrid, PMID 15753085; anti tag coimmunoprecipitation, fibroblast, kidney, PMID 15753085; pull down, PMID 15753085; affinity chromatography technology, PMID 15753085